Inhibition of PI3K/Akt/mTOR signaling in PI3KR2-overexpressing colon cancer stem cells reduces tumor growth due to apoptosis
Inhibition of PI3K/Akt/mTOR signaling in PI3KR2-overexpressing colon cancer stem cells reduces tumor growth due to apoptosis. Sugong Chen, et al. Oncotarget. 2017 Aug 1;8(31):50476-50488. PMC5584153, F4

CCSCs possess an activated PI3K-Akt-mTOR pathway. Continuous treatment with Ly294002, a PI3K inhibitor, diminished proliferative indices and cyclin D1 expression, and increased cleaved caspase 3, indicative of an active apoptosis cascade resulting in an overall decrease in tumorigenicity. Increases in CXCL8 expression may promote survival and proliferation of a CCSC population that is refractory to LY294002 treatment.

Text mining of the figure suggests these Homo sapiens genes: FGF2, EGF, CXCL8, PTEN, BAD, CCND1
